Curated chemical-gene interactions, Comparative Toxicogenomics Database
Organism: Mus musculus

Interactions in context:
- TRPA1 protein results in increased susceptibility to the compound (PMID 30738091)
- [TRPA1 protein results in increased susceptibility to the compound] which affects the susceptibility to allyl isothiocyanate (PMID 30738091)
- TRPV1 protein results in increased susceptibility to the compound (PMID 30738091)

Effects on cell and tissue processes:
- the compound results in increased calcium ion import into cytosol, in Ganglia, Spinal, Neurons, Cells, Cultured, Intracellular Space (PMID 30738091)
- the compound results in decreased cellular metabolic process, in Melanocytes, Cell Line, Tumor (PMID 25584612)
- 2-(1,3-dimethyl-2,6-dioxo-1,2,3,6-tetrahydro-7H-purin-7-yl)-N-(4-isopropylphenyl)acetamide inhibits the reaction [the compound results in increased positive regulation of cytosolic calcium ion concentration], in Ganglia, Spinal, Neurons, Cells, Cultured, Intracellular Space (PMID 30738091)
- 2-(1,3-dimethyl-2,6-dioxo-1,2,3,6-tetrahydro-7H-purin-7-yl)-N-(4-isopropylphenyl)acetamide inhibits the reaction [[TRPA1 protein results in increased susceptibility to the compound] which results in increased positive regulation of cytosolic calcium ion concentration], in HEK293 Cells (PMID 30738091)
- A 967079 inhibits the reaction [the compound results in increased positive regulation of cytosolic calcium ion concentration], in Ganglia, Spinal, Neurons, Cells, Cultured, Intracellular Space (PMID 30738091)
- N-(4-tert-butylphenyl)-4-(3-chloropyridin-2-yl)tetrahydropyrazine-1(2H)-carboxamide inhibits the reaction [[TRPV1 protein results in increased susceptibility to the compound] which results in increased positive regulation of cytosolic calcium ion concentration], in HEK293 Cells (PMID 30738091)
- the compound results in increased positive regulation of cytosolic calcium ion concentration, in Ganglia, Spinal, Neurons, Cells, Cultured, Intracellular Space (PMID 30738091)
- TRPA1 protein affects the reaction [the compound results in increased positive regulation of cytosolic calcium ion concentration], in Ganglia, Spinal, Neurons, Cells, Cultured, Intracellular Space (PMID 30738091)
- [TRPA1 protein results in increased susceptibility to the compound] which results in increased positive regulation of cytosolic calcium ion concentration, in HEK293 Cells (PMID 30738091)
- [TRPV1 protein results in increased susceptibility to the compound] which results in increased positive regulation of cytosolic calcium ion concentration, in HEK293 Cells (PMID 30738091)

Compound: sodium persulfate (MeSH C024625)
